Organism: Homo sapiens

Complexes listed under this subunit:
CASP9 x2, [this subunit] x2 [PDB; PDB:3d9t]
[this subunit], DIABLO [PDB, hu.MAP3; PDB:3d9u]
BTK x2, [this subunit] x2 [PDB; PDB:6w7o, PDB:6w8i, PDB:8dso]
[this subunit] x2 [PDB; PDB:4lgu, PDB:4mu7, PDB:4lge, PDB:4eb9, PDB:8dsf, PDB:3m1d, PDB:6exw, PDB:4hy4]

Subunit: BIRC2